Organism: Homo sapiens

Ligands in cell-cell communication lists:
NCAM1 (Neural cell adhesion molecule 1): listed by CellChatDB (via LIANA), CellChatDB v2, LIANA consensus, OmniPath ligrecextra; NCAM signalling; cell-cell contact; KEGG: hsa04514
CD72 (B-cell differentiation antigen CD72): listed by Cellinker (via LIANA), NicheNet v2
CDH13 (Cadherin-13): listed by Cellinker (via LIANA), NicheNet v2

Receptor: NCAM2
Protein name: Neural cell adhesion molecule 2